Copper Sulfate (part 1 of 2)
Gallus gallus, Comparative Toxicogenomics Database, MeSH D019327

Copper Sulfate results in increased expression of mRNA:
- HSP90AA1, HSPA2, HSPD1, IL17F, IL1B, IL2, IL6, IL8L2, NOS2 (PMID 29288301)
- AKT1, ATG4B, ATG5, BECN1, DYNC1I2, MAP1LC3B2, PIK3CA (PMID 29035754)
- CASP3, CASP8, CASP9, CYCS, FAS, TMBIM4, TP53 (PMID 29569195)
- LITAF, NFKB1, PTGES, PTGS2 (PMID 29054015)
- BAK1, BAX, BCL2 (PMID 30389602)
- DNAJC2, HSPB1 (PMID 29705531)
- IL17A, IL4 (PMID 31473897)
- DNM1L (PMID 29778937)

Copper Sulfate results in increased expression of protein:
- BAX, CASP3, CASP8, CASP9, NOS2, PTGS2, TP53 (PMID 29569195)
- AKT1, ATG4B, ATG5, BECN1 (PMID 29035754)
- HSPA2, HSPD1 (PMID 29288301)
- AHR (PMID 32678762)
- BAK1 (PMID 30389602)
- DNM1L (PMID 29778937)
- TNF (PMID 29054015)

Copper Sulfate affects the expression of mRNA:
- AKT1, ATG4B, BECN1, DNAJC2, DNM1L, HSP90AA1, HSPD1, MAP1LC3B2, PIK3CA (PMID 30096535)
- IFNG, IL10, IL12B, IL17F, IL2, IL4, IL6 (PMID 29705531)

Copper Sulfate results in decreased expression of mRNA:
- MAP1LC3A, MFN1, MFN2, OPA1 (PMID 30096535)
- BCL2 (PMID 29569195)
- IL10 (PMID 29288301)
- IL12B (PMID 31473897)
- MTOR (PMID 29778937)

Copper Sulfate results in decreased expression of protein:
- MFN1, MFN2, OPA1 (PMID 29778937)
- BCL2 (PMID 29569195)
- CAT (PMID 32678762)
- MTOR (PMID 29035754)

Copper Sulfate results in increased activity of protein:
- CAT, GPT (PMID 30389602)

Copper Sulfate results in decreased phosphorylation of protein:
- AKT1 (PMID 30096535)

Copper Sulfate affects the expression of protein:
- BCL2 (PMID 32678762)

Copper Sulfate affects the activity of protein:
- CAT (PMID 29569195)

Copper Sulfate results in decreased activity of protein:
- CAT (PMID 29035754)

Copper Sulfate results in increased phosphorylation of protein:
- MTOR (PMID 30096535)

Interactions in context:
- [Arsenic Trioxide co-treated with Copper Sulfate] results in increased expression of AHR protein (PMID 32678762)
- [Arsenic Trioxide co-treated with Copper Sulfate] affects the expression of AKT1 mRNA (PMID 30096535)
- [Arsenic Trioxide co-treated with Copper Sulfate] results in decreased phosphorylation of AKT1 protein (PMID 30096535)
- Arsenic Trioxide promotes the reaction [Copper Sulfate results in increased expression of AKT1 mRNA] (PMID 29035754)
- Arsenic Trioxide promotes the reaction [Copper Sulfate results in increased expression of AKT1 protein] (PMID 29035754)
- [Copper Sulfate co-treated with Arsenic Trioxide] results in increased expression of AKT1 mRNA (PMID 29054015)
- [Copper Sulfate co-treated with Arsenic Trioxide] results in increased expression of AKT1 protein (PMID 29054015)
- Bromosuccinimide inhibits the reaction [[hexyl 2,5-dichlorophenylphosphoroamidate co-treated with Copper Sulfate] results in increased hydrolysis of ALB protein] (PMID 34022193)
- [hexyl 2,5-dichlorophenylphosphoroamidate co-treated with Copper Sulfate] results in increased hydrolysis of ALB protein (PMID 34022193)
- Zinc Sulfate inhibits the reaction [[hexyl 2,5-dichlorophenylphosphoroamidate co-treated with Copper Sulfate] results in increased hydrolysis of ALB protein] (PMID 34022193)
- [Arsenic Trioxide co-treated with Copper Sulfate] results in increased expression of ATG4B mRNA (PMID 30096535, 30543957)
- [Arsenic Trioxide co-treated with Copper Sulfate] results in increased expression of ATG4B protein (PMID 29778937, 30096535, 30543957)
- Arsenic Trioxide promotes the reaction [Copper Sulfate results in increased expression of ATG4B mRNA] (PMID 29035754)
- Arsenic Trioxide promotes the reaction [Copper Sulfate results in increased expression of ATG4B protein] (PMID 29035754)
- [Copper Sulfate co-treated with Arsenic Trioxide] results in increased expression of ATG4B mRNA (PMID 29054015, 29778937)
- [Copper Sulfate co-treated with Arsenic Trioxide] results in increased expression of ATG4B protein (PMID 29054015)
- [Arsenic Trioxide co-treated with Copper Sulfate] results in increased expression of ATG5 mRNA (PMID 30096535, 30543957)
- [Arsenic Trioxide co-treated with Copper Sulfate] results in increased expression of ATG5 protein (PMID 29035754, 29778937, 30096535)
- Arsenic Trioxide promotes the reaction [Copper Sulfate results in increased expression of ATG5 mRNA] (PMID 29035754)
- [Copper Sulfate co-treated with Arsenic Trioxide] results in increased expression of ATG5 mRNA (PMID 29054015)
- [Copper Sulfate co-treated with Arsenic Trioxide] results in increased expression of ATG5 protein (PMID 29054015)
- [Acetylcysteine co-treated with Copper Sulfate] results in increased expression of BAK1 mRNA (PMID 30389602)
- [Acetylcysteine co-treated with Copper Sulfate] results in increased expression of BAK1 protein (PMID 30389602)
- Acetylcysteine inhibits the reaction [Copper Sulfate results in increased expression of BAX mRNA] (PMID 30389602)
- Acetylcysteine inhibits the reaction [Copper Sulfate results in increased expression of BAX protein] (PMID 30389602)
- Arsenic Trioxide affects the reaction [Copper Sulfate results in increased expression of BAX protein] (PMID 32678762)
- [Arsenic Trioxide co-treated with Copper Sulfate] results in increased expression of BAX protein (PMID 29569195, 30543957)
- Copper Sulfate affects the reaction [Arsenic Trioxide results in increased expression of BAX protein] (PMID 32678762)
- [Acetylcysteine co-treated with Copper Sulfate] results in increased expression of BCL2 mRNA (PMID 30389602)
- Arsenic Trioxide affects the reaction [Copper Sulfate affects the expression of BCL2 protein] (PMID 32678762)
- Arsenic Trioxide affects the reaction [Copper Sulfate results in decreased expression of BCL2 mRNA] (PMID 32678762)
- [Arsenic Trioxide co-treated with Copper Sulfate] results in decreased expression of BCL2 mRNA (PMID 29569195, 30543957)
- [Arsenic Trioxide co-treated with Copper Sulfate] results in decreased expression of BCL2 protein (PMID 29569195, 30543957)
- Copper Sulfate affects the reaction [Arsenic Trioxide results in decreased expression of BCL2 mRNA] (PMID 32678762)
- Copper Sulfate affects the reaction [Arsenic Trioxide results in increased expression of BCL2 protein] (PMID 32678762)
- [Arsenic Trioxide co-treated with Copper Sulfate] results in increased expression of BECN1 mRNA (PMID 30096535, 30543957)
- [Arsenic Trioxide co-treated with Copper Sulfate] results in increased expression of BECN1 protein (PMID 29778937, 30096535, 30543957)
- Arsenic Trioxide promotes the reaction [Copper Sulfate results in increased expression of BECN1 mRNA] (PMID 29035754)
- Arsenic Trioxide promotes the reaction [Copper Sulfate results in increased expression of BECN1 protein] (PMID 29035754)
- [Copper Sulfate co-treated with Arsenic Trioxide] results in increased expression of BECN1 mRNA (PMID 29054015, 29778937)
- [Copper Sulfate co-treated with Arsenic Trioxide] results in increased expression of BECN1 protein (PMID 29054015)
- Acetylcysteine inhibits the reaction [Copper Sulfate results in increased expression of CASP3 mRNA] (PMID 30389602)
- [Arsenic Trioxide co-treated with Copper Sulfate] results in increased expression of CASP3 mRNA (PMID 29569195, 30543957)
- [Arsenic Trioxide co-treated with Copper Sulfate] results in increased expression of CASP3 protein (PMID 29569195, 30543957)
- Arsenic Trioxide promotes the reaction [Copper Sulfate results in increased expression of CASP3 mRNA] (PMID 32678762)
- Arsenic Trioxide promotes the reaction [Copper Sulfate results in increased expression of CASP3 protein] (PMID 32678762)
- [Copper Sulfate co-treated with Arsenic Trioxide] results in increased expression of CASP3 protein (PMID 29778937)
- Copper Sulfate promotes the reaction [Arsenic Trioxide results in increased expression of CASP3 mRNA] (PMID 32678762)
- Copper Sulfate promotes the reaction [Arsenic Trioxide results in increased expression of CASP3 protein] (PMID 32678762)
- [Arsenic Trioxide co-treated with Copper Sulfate] results in increased expression of CASP8 mRNA (PMID 29569195, 30543957)
- [Arsenic Trioxide co-treated with Copper Sulfate] results in increased expression of CASP8 protein (PMID 29569195, 30543957)
- Arsenic Trioxide promotes the reaction [Copper Sulfate results in increased expression of CASP8 mRNA] (PMID 32678762)
- [Copper Sulfate co-treated with Arsenic Trioxide] results in increased expression of CASP8 mRNA (PMID 29778937)
- Copper Sulfate promotes the reaction [Arsenic Trioxide results in increased expression of CASP8 mRNA] (PMID 32678762)
- [Arsenic Trioxide co-treated with Copper Sulfate] results in increased expression of CASP9 mRNA (PMID 29569195, 30543957)
- [Arsenic Trioxide co-treated with Copper Sulfate] results in increased expression of CASP9 protein (PMID 29569195, 30543957)
- Arsenic Trioxide promotes the reaction [Copper Sulfate results in increased expression of CASP9 mRNA] (PMID 32678762)
- [Copper Sulfate co-treated with Arsenic Trioxide] results in increased expression of CASP9 protein (PMID 29778937)
- Copper Sulfate promotes the reaction [Arsenic Trioxide results in increased expression of CASP9 mRNA] (PMID 32678762)
- Acetylcysteine inhibits the reaction [Copper Sulfate results in increased activity of CAT protein] (PMID 30389602)
- [Arsenic Trioxide co-treated with Copper Sulfate] affects the activity of CAT protein (PMID 29569195, 29705531)
- [Arsenic Trioxide co-treated with Copper Sulfate] results in decreased activity of CAT protein (PMID 29054015, 29778937, 30543957)
- [Arsenic Trioxide co-treated with Copper Sulfate] results in decreased expression of CAT protein (PMID 32678762)
- Arsenic Trioxide promotes the reaction [Copper Sulfate results in decreased activity of CAT protein] (PMID 29035754)
- [Arsenic Trioxide co-treated with Copper Sulfate] results in increased expression of CYCS mRNA (PMID 29569195, 30543957)
- [Arsenic Trioxide co-treated with Copper Sulfate] results in increased expression of DNAJC2 mRNA (PMID 29705531, 30096535)
- [Arsenic Trioxide co-treated with Copper Sulfate] results in increased expression of DNM1L mRNA (PMID 30096535, 30543957)
- [Arsenic Trioxide co-treated with Copper Sulfate] results in increased expression of DNM1L protein (PMID 29778937, 30096535, 30543957)
- [Copper Sulfate co-treated with Arsenic Trioxide] results in increased expression of DNM1L mRNA (PMID 29778937)
- Arsenic Trioxide promotes the reaction [Copper Sulfate results in increased expression of DYNC1I2 mRNA] (PMID 29035754)
- [Arsenic Trioxide co-treated with Copper Sulfate] results in increased expression of FAS mRNA (PMID 29569195, 30543957)
- Arsenic Trioxide promotes the reaction [Copper Sulfate results in increased expression of FAS mRNA] (PMID 32678762)
- [Copper Sulfate co-treated with Arsenic Trioxide] results in increased expression of FAS mRNA (PMID 29778937)
- Copper Sulfate promotes the reaction [Arsenic Trioxide results in increased expression of FAS mRNA] (PMID 32678762)
- [Arsenic Trioxide co-treated with Copper Sulfate] results in increased expression of HSP90AA1 mRNA (PMID 29288301, 30096535)
- [Arsenic Trioxide co-treated with Copper Sulfate] results in increased expression of HSPA2 mRNA (PMID 29288301)
- [Arsenic Trioxide co-treated with Copper Sulfate] results in increased expression of HSPA2 protein (PMID 29288301)
- [Arsenic Trioxide co-treated with Copper Sulfate] results in increased expression of HSPB1 mRNA (PMID 29705531)
- [Arsenic Trioxide co-treated with Copper Sulfate] results in increased expression of HSPD1 mRNA (PMID 29288301, 29705531, 30096535)
- [Arsenic Trioxide co-treated with Copper Sulfate] results in increased expression of HSPD1 protein (PMID 29288301, 31473897)
- Arsenic Trioxide promotes the reaction [Copper Sulfate results in increased expression of HSPD1 mRNA] (PMID 31473897)
- Arsenic Trioxide promotes the reaction [Copper Sulfate results in increased expression of HSPD1 protein] (PMID 31473897)
- Copper Sulfate promotes the reaction [Arsenic Trioxide results in increased expression of HSPD1 mRNA] (PMID 31473897)
- Arsenic Trioxide affects the reaction [Copper Sulfate affects the expression of IFNG mRNA] (PMID 31473897)
- [Arsenic Trioxide co-treated with Copper Sulfate] affects the expression of IFNG mRNA (PMID 29705531)
- Copper Sulfate affects the reaction [Arsenic Trioxide affects the expression of IFNG mRNA] (PMID 31473897)
- [Arsenic Trioxide co-treated with Copper Sulfate] affects the expression of IL10 mRNA (PMID 29705531)
- [Arsenic Trioxide co-treated with Copper Sulfate] results in decreased expression of IL10 mRNA (PMID 29288301, 31473897)
- Arsenic Trioxide promotes the reaction [Copper Sulfate results in decreased expression of IL10 mRNA] (PMID 31473897)
- Copper Sulfate promotes the reaction [Arsenic Trioxide results in decreased expression of IL10 mRNA] (PMID 31473897)
- [Arsenic Trioxide co-treated with Copper Sulfate] affects the expression of IL12B mRNA (PMID 29705531)
- Arsenic Trioxide promotes the reaction [Copper Sulfate results in decreased expression of IL12B mRNA] (PMID 31473897)
- Copper Sulfate promotes the reaction [Arsenic Trioxide results in decreased expression of IL12B mRNA] (PMID 31473897)
- [Arsenic Trioxide co-treated with Copper Sulfate] results in increased expression of IL17A mRNA (PMID 31473897)
- Arsenic Trioxide promotes the reaction [Copper Sulfate results in increased expression of IL17A mRNA] (PMID 31473897)
- Copper Sulfate promotes the reaction [Arsenic Trioxide results in increased expression of IL17A mRNA] (PMID 31473897)
- [Arsenic Trioxide co-treated with Copper Sulfate] affects the expression of IL17F mRNA (PMID 29705531)
- [Arsenic Trioxide co-treated with Copper Sulfate] results in increased expression of IL17F mRNA (PMID 29288301)
- [Arsenic Trioxide co-treated with Copper Sulfate] results in increased expression of IL1B mRNA (PMID 29288301, 29705531)
- Arsenic Trioxide promotes the reaction [Copper Sulfate results in increased expression of IL1B mRNA] (PMID 31473897)
- Copper Sulfate promotes the reaction [Arsenic Trioxide results in increased expression of IL1B mRNA] (PMID 31473897)
- [Arsenic Trioxide co-treated with Copper Sulfate] affects the expression of IL2 mRNA (PMID 29705531)
- [Arsenic Trioxide co-treated with Copper Sulfate] results in increased expression of IL2 mRNA (PMID 29288301)
- Arsenic Trioxide promotes the reaction [Copper Sulfate results in increased expression of IL2 mRNA] (PMID 31473897)
- Copper Sulfate promotes the reaction [Arsenic Trioxide results in increased expression of IL2 mRNA] (PMID 31473897)
- [Arsenic Trioxide co-treated with Copper Sulfate] affects the expression of IL4 mRNA (PMID 29705531, 31473897)
- [Arsenic Trioxide co-treated with Copper Sulfate] affects the expression of IL6 mRNA (PMID 29705531)
- [Arsenic Trioxide co-treated with Copper Sulfate] results in increased expression of IL6 mRNA (PMID 29288301)
- Arsenic Trioxide promotes the reaction [Copper Sulfate results in increased expression of IL6 mRNA] (PMID 31473897)
- Copper Sulfate promotes the reaction [Arsenic Trioxide results in increased expression of IL6 mRNA] (PMID 31473897)
- [Arsenic Trioxide co-treated with Copper Sulfate] results in increased expression of IL8L2 mRNA (PMID 29288301, 29705531, 31473897)
- Arsenic Trioxide promotes the reaction [Copper Sulfate results in increased expression of IL8L2 mRNA] (PMID 31473897)
- Copper Sulfate promotes the reaction [Arsenic Trioxide results in increased expression of IL8L2 mRNA] (PMID 31473897)
- [Arsenic Trioxide co-treated with Copper Sulfate] results in increased expression of LITAF mRNA (PMID 29288301, 29569195, 29705531)
- Arsenic Trioxide promotes the reaction [Copper Sulfate results in increased expression of LITAF mRNA] (PMID 31473897, 32678762)
- [Copper Sulfate co-treated with Arsenic Trioxide] results in increased expression of LITAF mRNA (PMID 29054015)
- Copper Sulfate promotes the reaction [Arsenic Trioxide results in increased expression of LITAF mRNA] (PMID 31473897, 32678762)
- [Arsenic Trioxide co-treated with Copper Sulfate] results in decreased expression of MAP1LC3A mRNA (PMID 30096535)
- [Arsenic Trioxide co-treated with Copper Sulfate] results in increased expression of MAP1LC3B2 mRNA (PMID 30096535)
- Arsenic Trioxide promotes the reaction [Copper Sulfate results in increased expression of MAP1LC3B2 mRNA] (PMID 29035754)
- [Copper Sulfate co-treated with Arsenic Trioxide] results in increased expression of MAP1LC3B2 mRNA (PMID 29054015)
- [Arsenic Trioxide co-treated with Copper Sulfate] results in decreased expression of MFN1 mRNA (PMID 30096535, 30543957)
- [Arsenic Trioxide co-treated with Copper Sulfate] results in decreased expression of MFN1 protein (PMID 29778937, 30543957)
- [Arsenic Trioxide co-treated with Copper Sulfate] results in increased expression of MFN1 protein (PMID 30096535)
- [Arsenic Trioxide co-treated with Copper Sulfate] results in decreased expression of MFN2 mRNA (PMID 30096535, 30543957)
- [Arsenic Trioxide co-treated with Copper Sulfate] results in decreased expression of MFN2 protein (PMID 29778937, 30096535, 30543957)
- [Arsenic Trioxide co-treated with Copper Sulfate] results in decreased expression of MTOR mRNA (PMID 30096535)
- [Arsenic Trioxide co-treated with Copper Sulfate] results in decreased phosphorylation of MTOR protein (PMID 30096535)
- Arsenic Trioxide promotes the reaction [Copper Sulfate results in decreased expression of MTOR protein] (PMID 29035754)
- [Copper Sulfate co-treated with Arsenic Trioxide] results in decreased expression of MTOR mRNA (PMID 29778937)
- [Copper Sulfate co-treated with Arsenic Trioxide] results in decreased expression of MTOR protein (PMID 29054015)
- [Arsenic Trioxide co-treated with Copper Sulfate] results in increased expression of NFKB1 mRNA (PMID 29288301, 29569195, 29705531)
- Arsenic Trioxide promotes the reaction [Copper Sulfate results in increased expression of NFKB1 mRNA] (PMID 31473897, 32678762)
- [Copper Sulfate co-treated with Arsenic Trioxide] results in increased expression of NFKB1 mRNA (PMID 29054015)
- Copper Sulfate promotes the reaction [Arsenic Trioxide results in increased expression of NFKB1 mRNA] (PMID 32678762)
- Arsenic Trioxide affects the reaction [Copper Sulfate results in increased expression of NOS2 protein] (PMID 32678762)
- [Arsenic Trioxide co-treated with Copper Sulfate] results in increased activity of NOS2 protein (PMID 31473897)
- [Arsenic Trioxide co-treated with Copper Sulfate] results in increased expression of and results in increased activity of NOS2 protein (PMID 29288301)
- [Arsenic Trioxide co-treated with Copper Sulfate] results in increased expression of NOS2 mRNA (PMID 29288301, 29569195, 31473897)
- [Arsenic Trioxide co-treated with Copper Sulfate] results in increased expression of NOS2 protein (PMID 29569195, 32678762)
- Arsenic Trioxide promotes the reaction [Copper Sulfate results in increased expression of NOS2 mRNA] (PMID 31473897, 32678762)
- Copper Sulfate affects the reaction [Arsenic Trioxide results in increased expression of NOS2 protein] (PMID 32678762)
- Copper Sulfate promotes the reaction [Arsenic Trioxide results in increased expression of NOS2 mRNA] (PMID 31473897, 32678762)
- Copper Sulfate results in increased expression of and results in increased activity of NOS2 protein (PMID 29288301, 31473897)
- [Arsenic Trioxide co-treated with Copper Sulfate] results in decreased expression of OPA1 mRNA (PMID 30096535, 30543957)
- [Arsenic Trioxide co-treated with Copper Sulfate] results in decreased expression of OPA1 protein (PMID 29778937, 30096535, 30543957)
- [Arsenic Trioxide co-treated with Copper Sulfate] affects the expression of PIK3CA mRNA (PMID 30096535)
- Arsenic Trioxide promotes the reaction [Copper Sulfate results in increased expression of PIK3CA mRNA] (PMID 29035754)
- [Copper Sulfate co-treated with Arsenic Trioxide] results in increased expression of PIK3CA mRNA (PMID 29054015)
- [Arsenic Trioxide co-treated with Copper Sulfate] results in increased expression of PTGES mRNA (PMID 29288301, 29569195, 29705531)
